MNXR198289: adenosylmethionine--8-amino-7-oxononanoate transaminase

Reaction: (7R,8S)-7,8-diammoniononanoate + S-adenosyl-4-methylsulfanyl-2-oxobutanoate = (S)-S-adenosyl-L-methionine + (8S)-8-amino-7-oxononanoate
Mass and charge balanced.
EC numbers: 2.6.1.62 (adenosylmethionine--8-amino-7-oxononanoate transaminase)

The same reaction in each source database:
- SABIO-RK 3057: S-Adenosyl-L-methionine + 8-Amino-7-oxononanoate = 7,8-Diaminononanoate + S-Adenosyl-4-methylthio-2-oxobutanoate
